fatty acid biosynthesis initiation II

Organism: Homo sapiens
Source: HumanCyc (Pathway Commons 12) PWY-5966

Steps in order:

(1) a holo-[acp] + acetyl-CoA → an acetyl-[acp] + coenzyme A
Inputs: a holo-[acp] (APO-ACP) + acetyl-CoA
Outputs: coenzyme A + an acetyl-[acp] (APO-ACP)
Compartment: cytosol
Enzyme or catalyst: fatty acid synthase (EC 2.3.1.38)
Where:
  fatty acid synthase = complex of 2 fatty acid synthase monomer (FASN)
PMID: 7567999
Next: step 2

(2) a malonyl-[acp] + an acetyl-[acp] → an acetoacetyl-[acp] + a holo-[acp] + CO2
Inputs: an acetyl-[acp] (APO-ACP) + a malonyl-[acp] (APO-ACP)
Outputs: an acetoacetyl-[acp] + a holo-[acp] (APO-ACP) + CO2
Compartment: cytosol
Enzyme or catalyst: condensing enzyme (SLC35G3) | 3-oxoacyl-[acyl-carrier-protein] synthase, mitochondrial (OXSM) [ribosome] | fatty acid synthase (EC 2.3.1.41)
PMID: 7567999

Members (5): ACP, APO-ACP, FASN, OXSM, SLC35G3